SMARCA1 (Homo sapiens): relations recorded in Comparative Toxicogenomics Database
Pathway Commons computed the links between genes from records about chemicals. Many just mean that two genes share a chemical or a treatment in the cited papers.

SMARCA1 has its expression controlled by INS [PMID 28628672].
SMARCA1 has its state changed by CXCL8 [PMID 25435355, 28238931]; HSPA1A [PMID 25435355, 31730894].
SMARCA1 is affected by (-)-demecolcine [PMID 23649840]; (-)-epigallocatechin 3-gallate [PMID 22079256]; 3-isobutyl-1-methyl-7H-xanthine [PMID 28628672]; 5-aza-2'-deoxycytidine [PMID 17145863]; 5-fluorouracil [PMID 15352031]; FR900359 [PMID 37730182]; N(alpha)-methyl-L-tryptophan [PMID 31054353]; T-2 toxin [PMID 34581912]; aflatoxin B1 [PMID 27153756, 30157460]; benzo[a]pyrene [PMID 25435355, 27901495]; bisphenol A [PMID 25594700, 28628672, 30903817, 31715268]; butanal [PMID 26079696]; caffeine [PMID 35688186]; choline [PMID 17616785]; cobalt dichloride [PMID 19320972, 19376846]; copper(II) sulfate [PMID 19549813]; coumarin [PMID 35688186]; cyclosporin A [PMID 20106945, 25562108]; dexamethasone [PMID 28628672]; diethylstilbestrol [PMID 36621641]; ethyl methanesulfonate [PMID 23649840]; formaldehyde [PMID 23649840]; indometacin [PMID 28628672]; methyl methanesulfonate [PMID 23649840]; paracetamol [PMID 21420995, 29067470, 33387578].
SMARCA1 is affected by potassium chromate [PMID 22079256]; silicon dioxide [PMID 25895662]; sodium arsenite [PMID 12016162]; valproic acid [PMID 23179753, 25979313, 28001369].